Koduru2022 - Lactobacillus casei BL23 (BioModels MODEL2210190002): Propanoate metabolism
Organism: Lacticaseibacillus casei BL23
8 reactions and 5 genes.

1. Propionate kinase (PPAKr), EC 2.7.2.1
   ATP + Propionate (n-C3:0) <-> ADP + Propanoyl phosphate  (cytoplasm)
   Genes: COBRAProtein49 [LCABL_RS00800]

2. Phosphate acetyltransferase (PTA2), EC 2.3.1.8
   Phosphate + Propanoyl-CoA <-> Coenzyme A + Propanoyl phosphate  (cytoplasm)
   Genes: COBRAProtein466 [LCABL_RS05720]

3. 2 oxobutanoyl coa phosphotransacetylation (PTAILE)
   2 Methylbutanoyl CoA + Phosphate -> 2 methylbutanoyl p + Coenzyme A  (cytoplasm)
   Genes: COBRAProtein466 [LCABL_RS05720]

4. isovaleryl coa phosphotransacetylation (PTALEU)
   Isovaleryl-CoA + Phosphate -> Coenzyme A + Isovaleryl phosphate  (cytoplasm)
   Genes: COBRAProtein466 [LCABL_RS05720]

5. isobutyryl phosphotransacetylase (PTAVAL)
   Isobutyryl_CoA + Phosphate -> Coenzyme A + isobutyryl_phosphate  (cytoplasm)
   Genes: COBRAProtein466 [LCABL_RS05720]

6. 1,3-propanediol dehydrogenase (PPN13D), EC 1.1.1.202
   Propane-1,3-diol + Nicotinamide adenine dinucleotide <-> 3-Hydroxypropanal + H+ + Nicotinamide adenine dinucleotide - reduced  (cytoplasm)
   Genes: COBRAProtein551 [LCABL_RS11240]

7. acetyl-CoA synthase (propionate) (ACS2), EC 6.2.1.1
   ATP + Coenzyme A + Propionate (n-C3:0) -> AMP + Propanoyl-CoA + Diphosphate  (cytoplasm)
   Genes: COBRAProtein539 [LCABL_RS12795]

8. propanoyl CoA formate C propanoyltransferase (OBTFL), EC 2.3.1, 2.3.1.54
   2-Oxobutanoate + Coenzyme A <-> Formate + Propanoyl-CoA  (cytoplasm)
   Genes: COBRAProtein412 [LCABL_RS07980]